# Av/b5 integrin
Type: complex
Organism: Homo sapiens
Identifier: SIGNOR-C178
Members: ITGAV, ITGB5

Targets:
- Av/b5 integrin (complex) up-regulates Cell_adhesion (phenotype) (indirect). PMID 25388208
- Av/b5 integrin (complex) up-regulates the activity of PTK2 (indirect). PMID 15688067
- Av/b5 integrin (complex) up-regulates the activity of TGFB1 by binding. PMID 21900405